cranial skeletal system development enabled by mef2ca Drer
GO-CAM causal activity model. Organism: Danio rerio.

Activities:
1. activity of mef2ca [genetic interaction: PMID 37238675]
   is causally upstream of or within cranial skeletal system development [genetic interaction: PMID 37238675]
2. activity of mef2cb [genetic interaction: PMID 37238675]
   is causally upstream of or within cranial skeletal system development [genetic interaction: PMID 37238675]

Gene products: mef2ca, mef2cb